Relations of Homo sapiens PKP1 in Comparative Toxicogenomics Database, through Pathway Commons
This database curates links between chemicals and genes. Its gene-to-gene pairs are inferred by rule, often only because both genes are linked to the same chemical, so the cited papers may not show a direct effect.

PKP1 is affected by 2,3,7,8-tetrachlorodibenzodioxine [PMID 17035482, 23152189, 27562557, 33387578, 37788135]; 2,3-dimethoxynaphthalene-1,4-dione [PMID 37788135]; Aflatoxin B2 alpha [PMID 30157460]; Arsenic Trioxide [PMID 25419056]; CGP 52608 [PMID 28238834]; S-(1,2-dichlorovinyl)-L-cysteine [PMID 35811015]; aflatoxin B1 [PMID 30157460]; amphotericin B [PMID 28534445]; benzo[a]pyrene [PMID 22228805, 27901495, 30157460, 31255691]; benzo[e]pyrene [PMID 30157460]; bisphenol A [PMID 31601247]; butanal [PMID 26079696]; butane-2,3-dione [PMID 34031698]; dibenzo[a,l]pyrene [PMID 31255691]; ethylparaben [PMID 37690743]; fonofos [PMID 22847954]; fulvestrant [PMID 31601247]; isotretinoin [PMID 20436886]; lasalocid [PMID 37788135]; lipopolysaccharide [PMID 35811015]; methapyrilene [PMID 30157460]; methotrexate [PMID 24449571]; parathion [PMID 22847954]; pentanal [PMID 26079696]; propanal [PMID 26079696].
PKP1 is affected by ribonucleotide; terbufos [PMID 22847954]; valproic acid [PMID 29154799].
PKP1 is in a complex with RORA.